Target: TCP10L
Organism: Homo sapiens
Identifier: Q8TDR4
Protein name: T-complex protein 10A homolog 1

Regulation collected from pathway and interaction resources:
1. Binding partners, no direction known: DAPK3 [HINT, IntAct; PMID 15910542, 21988832]; GRIPAP1 [HINT, IntAct; PMID 33961781, 32296183]; IKBKG [InnateDB, Lit-BM-17; PMID 20098747]; MXD4 [HINT, HPRD, IntAct, Lit-BM-17, SPIKE; PMID 15469726, 21988832, 16189514]; PARD6A [HPRD, SPIKE; PMID 10934474, 17145710]; PRPH [HuRI, IntAct; PMID 32296183, 32814053]

Intercellular roles and location: intracellular